Plxna1 (MGI:MGI:107685)
GO-CAM causal activity model. Organism: Mus musculus.

Annotated activities:
- Plxna1 acts causally upstream of or within dichotomous subdivision of terminal units involved in salivary gland branching [PMID 17626059]
- Plxna1 acts causally upstream of or within neuron projection extension (occurs in retina) [PMID 21835343]
- Plxna1 acts causally upstream of or within neuron projection guidance (occurs in retina) [PMID 21835343]
- Plxna1 acts causally upstream of or within regulation of smooth muscle cell migration [PMID 14977921]
- Plxna1 has protein binding; input Kdr [PMID 14977921]
- Plxna1 has protein binding; input Sema6d [PMID 14977921]
- Plxna1 has protein binding; input Nrp1 [PMID 10520994]
- Plxna1 has protein binding; input Nrp2 [PMID 10520994]
- Plxna1 has semaphorin receptor activity [PMID 17145500]
Other statements:
- Plxna1 (located in membrane (part of brain)) [PMID 11241833]